Myl12b (MGI:MGI:107494)
Organism: Mus musculus
Type: Gene Ontology causal activity model

Annotated activities:
- Myl12b acts causally upstream of or within regulation of cell shape [mutant phenotype: PMID 21126233]
- Myl12b has myosin heavy chain binding; input Myo19 [physical interaction: PMID 24825904]
Other statements:
- Myl12b (located in Z disc (part of cardiac muscle cell)) [direct assay: PMID 21126233]
- Myl12b (located in apical part of cell (part of cerebral cortex; part of epithelial cell)) [direct assay: PMID 15037549]
- Myl12b (located in stress fiber) [direct assay: PMID 21126233]
- Myl12b (part of myosin II complex) [direct assay: PMID 21126233]